Organism: Arthrobacter sp. (strain FB24)

Member: Peroxynitrite isomerase, gene Arth_3010, UniProt A0JZB9, EC 5.99.-.-
  peroxynitrite => nitrate [RHEA:63116]
  Cofactors: heme b
  Function: Heme-binding protein able to scavenge peroxynitrite and to protect free L-tyrosine against peroxynitrite-mediated nitration, by acting as a peroxynitrite isomerase that converts peroxynitrite to nitrate. Therefore, this protein likely plays a role in peroxynitrite sensing and in the detoxification of reactive nitrogen and oxygen species (RNS and ROS, respectively). Is able to bind nitric oxide (NO) in vitro, but may act as a sensor of peroxynitrite levels in vivo.
  Evidence for the pathway: by sequence model

Pathway: Nitrogen metabolism in Arthrobacter sp. (strain FB24).
